Reaction: N-terminal L-alanyl-L-prolyl-L-lysyl-[protein] + 3 S-adenosyl-L-methionine = N-terminal N,N,N-trimethyl-L-alanyl-L-prolyl-L-lysyl-[protein] + 3 S-adenosyl-L-homocysteine
Not balanced or not checked.
Compounds:
- N-terminal L-alanyl-L-prolyl-L-lysyl-[protein] (MNXM1090729; rheaG:13785)
- S-adenosyl-L-methionine (MNXM1363767; chebi:59789), C15H23N6O5S, charge 1, SMILES C[S+](CC[C@H]([NH3+])C(=O)[O-])C[C@H]1O[C@@H](N2C=NC3=C2N=CN=C3N)[C@H](O)[C@@H]1O
- N-terminal N,N,N-trimethyl-L-alanyl-L-prolyl-L-lysyl-[protein] (MNXM1090796; rheaG:13971)
- S-adenosyl-L-homocysteine (MNXM1102167; chebi:57856), C14H20N6O5S, charge 0, SMILES NC1=NC=NC2=C1N=CN2[C@@H]1O[C@H](CSCC[C@H]([NH3+])C(=O)[O-])[C@@H](O)[C@H]1O

The same reaction in each source database:
- Rhea: N-terminal L-alanyl-L-prolyl-L-lysyl-[protein] + 3 S-adenosyl-L-methionine = N-terminal N,N,N-trimethyl-L-alanyl-L-prolyl-L-lysyl-[protein] + 3 S-adenosyl-L-homocysteine + 3 H(+)

Names: protein N-terminal methyltransferase
EC numbers: 2.1.1.244 (protein N-terminal methyltransferase)
Source identifiers: Rhea 54712
MetaNetX MNXR170345
